MNXR193783: reaction in the MetaNetX namespace

Reaction: P. gingivalis Kdo2-lipid A (penta-acylated, 4'-dephosphorylated) + H2O = P. gingivalis Kdo2-lipid A (penta-acylated, non-phosphorylated) + phosphate
Mass and charge balanced.
Compounds:
- P. gingivalis Kdo2-lipid A (penta-acylated, 4'-dephosphorylated) (MNXM1132817; metacycM:CPD-24245), C109H197N2O35P, charge -4, SMILES CCCCCCCCCCCCCCCC(=O)O[C@H](CCCCCCCCCCCC(C)C)CC(=O)N[C@H]1[C@H](OC[C@H]2O[C@H](OP(=O)([O-])[O-])[C@H](NC(=O)C[C@H](O)CCCCCCCCCCCC(C)C)[C@@H](OC(=O)C[C@H](O)CCCCCCCCCCCCC)[C@@H]2O)O[C@H](CO[C@]2(C(=O)[O-])C[C@@H](O[C@]3(C(=O)[O-])C[C@@H](O)[C@@H](O)[C@@H]([C@H](O)CO)O3)[C@@H](O)[C@@H]([C@H](O)CO)O2)[C@@H](O)[C@@H]1OC(=O)C[C@H](O)CCCCCCCCCC(C)C
- H2O (WATER; mnx:WATER), H2O, charge 0, SMILES [H]O[H]
- P. gingivalis Kdo2-lipid A (penta-acylated, non-phosphorylated) (MNXM1132831; metacycM:CPD-24269), C109H198N2O32, charge -2, SMILES CCCCCCCCCCCCCCCC(=O)O[C@H](CCCCCCCCCCCC(C)C)CC(=O)N[C@H]1[C@H](OC[C@H]2O[C@H](O)[C@H](NC(=O)C[C@H](O)CCCCCCCCCCCC(C)C)[C@@H](OC(=O)C[C@H](O)CCCCCCCCCCCCC)[C@@H]2O)O[C@H](CO[C@]2(C(=O)[O-])C[C@@H](O[C@]3(C(=O)[O-])C[C@@H](O)[C@@H](O)[C@@H]([C@H](O)CO)O3)[C@@H](O)[C@@H]([C@H](O)CO)O2)[C@@H](O)[C@@H]1OC(=O)C[C@H](O)CCCCCCCCCC(C)C
- phosphate (MNXM9; chebi:43474), HO4P, charge -2, SMILES [H]OP(=O)([O-])[O-]
EC numbers: 3.1.3.M10

The same reaction in each source database:
- MetaCyc RXN-22273: P. gingivalis Kdo2-lipid A (penta-acylated, 4'-dephosphorylated) + H2O => P. gingivalis Kdo2-lipid A (penta-acylated, non-phosphorylated) + phosphate
